Organism: Halalkalibacterium halodurans (strain ATCC BAA-125 / DSM 18197 / FERM 7344 / JCM 9153 / C-125) (Bacillus halodurans)

Sub-pathway: S-adenosylmethioninamine from S-adenosyl-L-methionine
Step 1 of 1: S-adenosylmethionine decarboxylase proenzyme 1, gene speH1 (BH1097), UniProt Q9KDW4, EC 4.1.1.50
  S-adenosyl-L-methionine + H(+) = S-adenosyl 3-(methylsulfanyl)propylamine + CO2 [RHEA:15981]
  Cofactors: pyruvate
  Function: Catalyzes the decarboxylation of S-adenosylmethionine to S-adenosylmethioninamine (dcAdoMet), the propylamine donor required for the synthesis of the polyamines spermine and spermidine from the diamine putrescine.
  Evidence for the pathway: by sequence model
Step 1 of 1: S-adenosylmethionine decarboxylase proenzyme 2, gene speH2 (BH3148), UniProt Q9K859, EC 4.1.1.50
  S-adenosyl-L-methionine + H(+) = S-adenosyl 3-(methylsulfanyl)propylamine + CO2 [RHEA:15981]
  Cofactors: pyruvate
  Evidence for the pathway: by sequence model

Pathway: S-adenosylmethioninamine biosynthesis (amine and polyamine biosynthesis) in Halalkalibacterium halodurans (strain ATCC BAA-125 / DSM 18197 / FERM 7344 / JCM 9153 / C-125) (Bacillus halodurans).
